Pathway figure: CGAS-STING Signaling Cascade
Paper: Nanomedicine leverages cuproptosis-mediated cGAS-STING activation to enhance antitumor immunity. Chunfei Li, et al. J Nanobiotechnology. 2026;24(NA). PMC13020109, F1
Text mining of the figure suggests these Homo sapiens genes: CGAS, ENPP1, SLC19A1, ENPP3, SURF4, IRF3

Caption: The cGAS-STING Signaling Cascade. The cGAS-STING pathway is initiated by the accumulation of cytosol double-stranded DNA(dsDNA), which are introduced by virus, bacteria, dead cells, mitochondria and cancer cells, et al. cGAS recognizes dsDNA exposed during pathogen infection or cellular stress, leading to produce the second messenger, 2′3′ cyclic GMP-AMP (cGAMP). Upon accumulation, cGAMP binds to STING located on the endoplasmic reticulum (ER) membrane and facilitates further pathway activation. The binding of cGAMP to STING mediates STING dimerization and translocation from the ER to the Golgi apparatus, where STING forms a complex with TANK-binding kinase 1 (TBK1), which, through auto-phosphorylation and STING phosphorylation, mediates recruitment
